Regulated entity: SL1 complex
Type: complex
Organism: Homo sapiens
Identifier: SIGNOR-C464
Members: TBP, TAF1C, TAF1A, TAF1B, TAF1D

Curated causal relations that act on it:
- RRN3 (RNA polymerase I-specific transcription initiation factor RRN3) up-regulates the activity of SL1 complex (complex) by relocalization.
  Evidence (PMID 11250903; Homo sapiens, HeLa cell): HRRN3 is essential in the SL1-mediated recruitment of RNA Polymerase I to rRNA gene promoters We conclude that hRRN3 functions to recruit initiation-competent Pol I to rRNA gene promoters. The essential role for hRRN3 in linking Pol I to SL1 suggests a mechanism for growth control of Pol I transcription.
- PTEN (Phosphatidylinositol 3,4,5-trisphosphate 3-phosphatase and dual-specificity protein phosphatase PTEN) destabilizes SL1 complex (complex) (indirect).
  Evidence (PMID 16055704): PTEN represses RNA Polymerase I transcription by disrupting the SL1 complex
- TAF1A (TATA box-binding protein-associated factor RNA polymerase I subunit A) is a component of SL1 complex (complex).
  Evidence (PMID 30693017; Homo sapiens): SL1 comprises TBP, TAF1A (also known as TAFI48), TAF1B (also known as TAFI63), TAF1C (also known as TAFI110), and TAF1D (also known as TAFI41) and recruits the RNAP1 complex to induce PIC formation.
- TAF1B (TATA box-binding protein-associated factor RNA polymerase I subunit B) is a component of SL1 complex (complex).
  Evidence (PMID 30693017; Homo sapiens): SL1 comprises TBP, TAF1A (also known as TAFI48), TAF1B (also known as TAFI63), TAF1C (also known as TAFI110), and TAF1D (also known as TAFI41) and recruits the RNAP1 complex to induce PIC formation.
- TAF1C (TATA box-binding protein-associated factor RNA polymerase I subunit C) is a component of SL1 complex (complex).
  Evidence (PMID 30693017; Homo sapiens): SL1 comprises TBP, TAF1A (also known as TAFI48), TAF1B (also known as TAFI63), TAF1C (also known as TAFI110), and TAF1D (also known as TAFI41) and recruits the RNAP1 complex to induce PIC formation.
- TAF1D (TATA box-binding protein-associated factor RNA polymerase I subunit D) is a component of SL1 complex (complex).
  Evidence (PMID 30693017; Homo sapiens): SL1 comprises TBP, TAF1A (also known as TAFI48), TAF1B (also known as TAFI63), TAF1C (also known as TAFI110), and TAF1D (also known as TAFI41) and recruits the RNAP1 complex to induce PIC formation.
- TBP (TATA-box-binding protein) is a component of SL1 complex (complex).
  Evidence (PMID 30693017; Homo sapiens): SL1 comprises TBP, TAF1A (also known as TAFI48), TAF1B (also known as TAFI63), TAF1C (also known as TAFI110), and TAF1D (also known as TAFI41) and recruits the RNAP1 complex to induce PIC formation.